Organism: Homo sapiens

Subunits:
Eukaryotic translation initiation factor 3 subunit A (EIF3A, UniProt Q14152). Component of the eukaryotic translation initiation factor 3 (eIF-3) complex, which is required for several steps in the initiation of protein synthesis. The eIF-3 complex associates with the 40S ribosome and facilitates the recruitment of eIF-1, eIF-1A, eIF-2:GTP:methionyl-tRNAi and eIF-5 to form the 43S preinitiation complex (43S PIC). The eIF-3 complex stimulates mRNA recruitment to the 43S PIC and scanning of the mRNA for AUG recognition. The eIF-3 complex is also required for disassembly and recycling of post-termination ribosomal complexes and subsequently prevents premature joining of the 40S and 60S ribosomal subunits prior to initiation.
Eukaryotic translation initiation factor 3 subunit B (EIF3B, UniProt P55884). Component of the eukaryotic translation initiation factor 3 (eIF-3) complex, which is required for several steps in the initiation of protein synthesis. The eIF-3 complex associates with the 40S ribosome and facilitates the recruitment of eIF-1, eIF-1A, eIF-2:GTP:methionyl-tRNAi and eIF-5 to form the 43S pre-initiation complex (43S PIC). The eIF-3 complex stimulates mRNA recruitment to the 43S PIC and scanning of the mRNA for AUG recognition. The eIF-3 complex is also required for disassembly and recycling of post-termination ribosomal complexes and subsequently prevents premature joining of the 40S and 60S ribosomal subunits prior to initiation.
Eukaryotic translation initiation factor 3 subunit C (EIF3C, UniProt Q99613). Component of the eukaryotic translation initiation factor 3 (eIF-3) complex, which is required for several steps in the initiation of protein synthesis. The eIF-3 complex associates with the 40S ribosome and facilitates the recruitment of eIF-1, eIF-1A, eIF-2:GTP:methionyl-tRNAi and eIF-5 to form the 43S preinitiation complex (43S PIC). The eIF-3 complex stimulates mRNA recruitment to the 43S PIC and scanning of the mRNA for AUG recognition. The eIF-3 complex is also required for disassembly and recycling of post-termination ribosomal complexes and subsequently prevents premature joining of the 40S and 60S ribosomal subunits prior to initiation.
Eukaryotic translation initiation factor 3 subunit G (EIF3G, UniProt O75821). Component of the eukaryotic translation initiation factor 3 (eIF-3) complex, which is required for several steps in the initiation of protein synthesis. The eIF-3 complex associates with the 40S ribosome and facilitates the recruitment of eIF-1, eIF-1A, eIF-2:GTP:methionyl-tRNAi and eIF-5 to form the 43S preinitiation complex (43S PIC). The eIF-3 complex stimulates mRNA recruitment to the 43S PIC and scanning of the mRNA for AUG recognition. The eIF-3 complex is also required for disassembly and recycling of post-termination ribosomal complexes and subsequently prevents premature joining of the 40S and 60S ribosomal subunits prior to initiation. This subunit can bind 18S rRNA.
Eukaryotic translation initiation factor 3 subunit I (EIF3I, UniProt Q13347). Component of the eukaryotic translation initiation factor 3 (eIF-3) complex, which is required for several steps in the initiation of protein synthesis. The eIF-3 complex associates with the 40S ribosome and facilitates the recruitment of eIF-1, eIF-1A, eIF-2:GTP:methionyl-tRNAi and eIF-5 to form the 43S preinitiation complex (43S PIC). The eIF-3 complex stimulates mRNA recruitment to the 43S PIC and scanning of the mRNA for AUG recognition. The eIF-3 complex is also required for disassembly and recycling of post-termination ribosomal complexes and subsequently prevents premature joining of the 40S and 60S ribosomal subunits prior to initiation.

Enzyme or complex: EIF3 complex (EIF3A, EIF3B, EIF3G, EIF3I, EIF3C)